acetochlor
Gobiocypris rarus, Comparative Toxicogenomics Database, MeSH C043377

Acetochlor results in decreased expression of mRNA:
- DIO1, DIO2, SLC5A5 (PMID 19577311)

Acetochlor affects the expression of mRNA:
- THRA (PMID 19577311)
